An enzyme

Reaction:
D-arabinono-1,4-lactone + O2 = dehydro-D-arabinono-1,4-lactone + H2O2

Reactions in KEGG:
D-Arabinono-1,4-lactone + Oxygen <=> Dehydro-D-arabinono-1,4-lactone + Hydrogen peroxide (R02715)

Substrates:
D-arabinono-1,4-lactone; O2

Products:
dehydro-D-arabinono-1,4-lactone; H2O2

Pathways:
Ascorbate and aldarate metabolism (map00053)
Metabolic pathways (map01100)

This enzyme is D-arabinono-1,4-lactone oxidase.
EC 1.1.3.37
Class: Oxidoreductases > Acting on the CH-OH group of donors > With oxygen as acceptor
Systematic name: D-arabinono-1,4-lactone:oxygen oxidoreductase
Also called: D-arabinono-gamma-lactone oxidase; ALO

Comment:
A flavoprotein (FAD). L-Galactono-1,4-lactone, L-gulono-1,4-lactone and L-xylono-1,4-lactone can also act as substrates but D-glucono-1,5-lactone, L-arabinono-1,4-lactone, D-galactono-1,4-lactone and D-gulono-1,4-lactone cannot [1]. With L-galactono-1,4-lactone as substrate, the product is L-ascorbate [3]. The product dehydro-D-arabinono-1,4-lactone had previously been referred to erroneously as D-erythroascorbate (CAS no.: 5776-48-7; formula: C6H8O6), although it was referred to as a five-carbon compound [1].

Orthologs:
D-arabinono-1,4-lactone oxidase (ALO, K00107): budding yeast ALO1

History:
EC 1.1.3.37 created 1999

References:
Huh WK et al. Characterisation of D-arabinono-1,4-lactone oxidase from Candida albicans ATCC 10231. Eur J Biochem 225:1073-9 (1994) PMID:7957197
Huh WK et al. D-Erythroascorbic acid is an important antioxidant molecule in Saccharomyces cerevisiae. Mol Microbiol 30:895-903 (1998) PMID:10094636
Lee BH et al. Bacterial production of D-erythroascorbic acid and L-ascorbic acid through functional expression of Saccharomyces cerevisiae D-arabinono-1,4-lactone oxidase in Escherichia coli. Appl Environ Microbiol 65:4685-7 (1999) PMID:10508108
